Reaction: 3-fluorobenzoate,NADH:oxygen oxidoreductase (1,2-hydroxylating)
KEGG reaction R08109

[Equation]
3-Fluorobenzoate + NADH + H+ + Oxygen <=> 5-Fluorocyclohexadiene-cis,cis-1,2-diol-1-carboxylate + NAD+

[Compounds]
* NAD+ (C00003, C21H28N7O14P2)
* NADH (C00004, C21H29N7O14P2)
* Oxygen (C00007, O2)
* H+ (C00080, H)
* 3-Fluorobenzoate (C02364, C7H5FO2)
* 5-Fluorocyclohexadiene-cis,cis-1,2-diol-1-carboxylate (C16479, C7H7FO4)

[Substrate-product pairs]
* NAD+ / NADH (RC00001)
* 3-Fluorobenzoate / 5-Fluorocyclohexadiene-cis,cis-1,2-diol-1-carboxylate (RC00270)

[Pathways]
* Fluorobenzoate degradation (map00364)
* Metabolic pathways (map01100)
* Microbial metabolism in diverse environments (map01120)
* Degradation of aromatic compounds (map01220)

[Enzymes]
* benzoate 1,2-dioxygenase (EC 1.14.12.10)

[Orthologs]
* benzoate/toluate 1,2-dioxygenase subunit alpha (benA-xylX, K05549)
* benzoate/toluate 1,2-dioxygenase subunit beta (benB-xylY, K05550)
* benzoate/toluate 1,2-dioxygenase reductase component (benC-xylZ, K05784)
